Network pharmacology and molecular docking analysis on the mechanism of Baihe Zhimu decoction in the treatment of postpartum depression
Network pharmacology and molecular docking analysis on the mechanism of Baihe Zhimu decoction in the treatment of postpartum depression. Qiong Zhao, et al. Medicine (Baltimore). 2022 Oct 28;101(43):e29323. PMC9622608, F6

The ralated signaling pathways (obtained from KEGG database). (A) HIF-1 signaling pathway Serotonergic synapse; (B) Serotonergic synapse; (c) Estrogen signaling pathway; (D) Dopaminergic synapse.
